Ortholog: pre-mRNA-splicing factor 18
KEGG ortholog K12817
Symbol: PRPF18, PRP18

[Pathways]
  Spliceosome (map03040)

[Functional classification]
  KEGG Orthology (KO) > Brite Hierarchies > Protein families: genetic information processing > Spliceosome
  Spliceosome > Complex C > Other components > Step II factors

[Genes in model organisms]
  Homo sapiens (human): PRPF18
  Mus musculus (house mouse): Prpf18
  Drosophila melanogaster (fruit fly): Prp18
  Caenorhabditis elegans (nematode): prp-18
  Saccharomyces cerevisiae (budding yeast): PRP18
  Arabidopsis thaliana (thale cress): AT1G03140, AT1G54590
  Rattus norvegicus (rat): Prpf18
  Danio rerio (zebrafish): prpf18
  Schizosaccharomyces pombe (fission yeast): prp18
  Oryza sativa japonica (Japanese rice): 4333826, 4343671

[References]
  Horowitz DS and Krainer AR. A human protein required for the second step of pre-mRNA splicing is functionally related to a yeast splicing factor. Genes Dev 11:139-51 (1997) PMID:9000057
